SynGO synapse annotation of Rpl18
GO-CAM causal activity model. Organism: Rattus norvegicus.
Rationale: 14/5/2018 Pim rule: NAS_CPLX_2 rationale: Polyribosomes are present in dendritic spines (PMID:12165474, electron microscopy). The ribosome is the central holoenzyme in the process of "translation (GO:0006412)". RL18 is a generally accepted constituent of the ribosome that together with other ribosomal subunits contributes to the intrinsic activity of the ribosomal complex.. No functions of RL18 are known independent from the ribosomal complex. Inference to term "translation (GO:0006412)" occurs_in "postsynapse (GO:0098794:)" is trivial. C_ref CC: PMID:12165474 (dendritic spine head) P_inf CC: SynGO ID #618 P_inf CC additional: - Collins et al.(2006), PMID:16635246, consensus, prep:psd - Distler et al.(2014), PMID:25211037, Table S1, prep:synapse Complex membership: RL18 protein is a fixed member of the 60S ribosomal subunit complex. - Shown in crystal structure (PMID:28138070, see Fig.1, name: eL18) - GO annotations to "structural constituent of ribosome (GO:0003735)" (ISO and IEA). Experimental description: "PSD fractions were prepared from rat forebrains largely as previously described (4, 9)." p. 21004

Annotated activities:
1. activity of Rpl18 [author statement without traceable support: PMID 15020595]
   part of: translation at postsynapse [PMID 15020595]

Gene products: Rpl18